Reaction: 4beta-hydroxymethyl-4alpha-methyl-5alpha-cholest-7-en-3beta-ol,ferrocytochrome-b5:oxygen oxidoreductase (hydroxylating)
KEGG reaction R05733

Equation
4alpha-Hydroxymethyl-4beta-methyl-5alpha-cholest-7-en-3beta-ol + 2 Ferrocytochrome b5 + Oxygen + 2 H+ <=> 3beta-Hydroxy-4beta-methyl-5alpha-cholest-7-ene-4alpha-carbaldehyde + 2 Ferricytochrome b5 + 2 H2O

Compounds
- H2O (C00001, H2O)
- Oxygen (C00007, O2)
- H+ (C00080, H)
- Ferricytochrome b5 (C00996)
- Ferrocytochrome b5 (C00999)
- 4alpha-Hydroxymethyl-4beta-methyl-5alpha-cholest-7-en-3beta-ol (C04814, C29H50O2)
- 3beta-Hydroxy-4beta-methyl-5alpha-cholest-7-ene-4alpha-carbaldehyde (C11509, C29H48O2)

Substrate-product pairs
- 4alpha-Hydroxymethyl-4beta-methyl-5alpha-cholest-7-en-3beta-ol / 3beta-Hydroxy-4beta-methyl-5alpha-cholest-7-ene-4alpha-carbaldehyde (RC00893)

Enzymes
- 1.14.13.73 Transferred to (EC 1.14.18.9)

Comment
- the second step of three-step reaction (see R10057, R04501+R05733+R05734)

Cross-references
- RHEA: 55231
